Clavaminate synthase 1 (cas1, UniProt E2PWJ7)

Organism: not recorded
EC: 1.14.11.21

Reactions catalysed:
Deoxyguanidinoproclavaminic acid + Oxoglutaric acid + Oxygen <=> Guanidinoproclavaminic acid + Succinate + Carbon dioxide
Proclavaminic acid + Oxygen + Oxoglutaric acid <=> Dihydroclavaminic acid + Carbon dioxide + Succinate + Water
Dihydroclavaminic acid + Oxygen + Oxoglutaric acid <=> Clavaminic acid + Succinate + Carbon dioxide + Water